A drug

## Properties
  Formula: C10H12N4OS
  Exact mass: 236.0732
  Mol weight: 236.30

## Efficacy
  Antibacterial (tuberculostatic)

## Interactions
  Drug interaction

## Class
  Antibacterial
  DG01966  Antitubercular
  DG01788  Thiocarbamide derivative

This drug is Thioacetazone (INN).
KEGG drug D08584
Also called: Amithiozone; Citazone (TN)

## Classification
  Anatomical Therapeutic Chemical (ATC) classification > J ANTIINFECTIVES FOR SYSTEMIC USE > J04 ANTIMYCOBACTERIALS > J04A DRUGS FOR TREATMENT OF TUBERCULOSIS > J04AK Other drugs for treatment of tuberculosis > J04AK07 Thioacetazone
  Drug groups > Antibacterial > DG01966  Antitubercular > DG01788  Thiocarbamide derivative

## Comment
  Thiocarbamide derivative
  ATC code: J04AK07

## Cross-references
  CAS: 104-06-3
  PubChem: 96025268
  LigandBox: D08584
  NIKKAJI: J5.023G
